5-chloro-2-methyl-4-isothiazolin-3-one
Mus musculus, Comparative Toxicogenomics Database, MeSH C011421

5-chloro-2-methyl-4-isothiazolin-3-one results in increased secretion of protein:
- Il2, Il6 (PMID 22245253)

Effects on cell and tissue processes:
- [5-chloro-2-methyl-4-isothiazolin-3-one co-treated with 2-methyl-4-isothiazolin-3-one] results in increased positive regulation of peptidyl-tyrosine phosphorylation, in Langerhans Cells, Cells, Cultured (PMID 10025724)
- [5-chloro-2-methyl-4-isothiazolin-3-one co-treated with 2-methyl-4-isothiazolin-3-one] results in increased positive regulation of peptidyl-tyrosine phosphorylation, in Dendritic Cells, Cell Line (PMID 10025724)
- Genistein inhibits the reaction [[5-chloro-2-methyl-4-isothiazolin-3-one co-treated with 2-methyl-4-isothiazolin-3-one] results in increased positive regulation of peptidyl-tyrosine phosphorylation], in Langerhans Cells, Cells, Cultured (PMID 10025724)
- tyrphostin A9 inhibits the reaction [[5-chloro-2-methyl-4-isothiazolin-3-one co-treated with 2-methyl-4-isothiazolin-3-one] results in increased positive regulation of peptidyl-tyrosine phosphorylation], in Langerhans Cells, Cells, Cultured (PMID 10025724)
- tyrphostin A9 inhibits the reaction [[5-chloro-2-methyl-4-isothiazolin-3-one co-treated with 2-methyl-4-isothiazolin-3-one] results in increased positive regulation of peptidyl-tyrosine phosphorylation], in Dendritic Cells, Cell Line (PMID 10025724)
